Causal activity model. Organism: Schizosaccharomyces pombe, Schizosaccharomyces pombe 972h-.

1. holo-[acyl-carrier-protein] synthase activity, enabled by lys7 [GO_REF:0000033, PMID 12127488, PMID 15546125]
   occurs in: cytosol [PMID 16823372]
   part of: L-lysine biosynthetic process [GO_REF:0000033, PMID 3142867]
   provides input for step 9 (lys1 L-aminoadipate-semialdehyde dehydrogenase [NAD(P)+] activity) [GO_REF:0000033, PMID 12127488, PMID 15546125]

2. isocitrate dehydrogenase (NAD+) activity, enabled by idh1 [PMID 7903653]
   occurs in: mitochondrial matrix [GO_REF:0000024]
   output: 2-oxoglutarate(2-) (located in mitochondrial matrix) [PMID 7903653]
   part of: tricarboxylic acid cycle [GO_REF:0000033, PMID 37164017, PMID 7903653]

3. isocitrate dehydrogenase (NAD+) activity, enabled by idh2 [PMID 7903653]
   occurs in: mitochondrial matrix [GO_REF:0000024]
   output: 2-oxoglutarate(2-) (located in mitochondrial matrix) [PMID 7903653]
   part of: tricarboxylic acid cycle [GO_REF:0000033, PMID 7903653]

4. homocitrate synthase activity, enabled by lys4 [PMID 16299000]
   2-oxoglutarate(2-) (located in mitochondrial matrix) + acetyl-CoA(4-) (located in mitochondrial matrix) => homocitrate(1-) (located in mitochondrial matrix) [GO_REF:0000024]
   occurs in: mitochondrial matrix [GO_REF:0000024]
   part of: L-lysine biosynthetic process [PMID 16299000, PMID 20089861, PMID 3142867]
   provides input for step 5 (lys2 homoaconitate hydratase activity) [PMID 16299000]

5. homoaconitate hydratase activity, enabled by lys2 [PMID 16491385]
   homocitrate(1-) (located in mitochondrial matrix) => (-)-homoisocitrate(3-) (located in mitochondrial matrix) [GO_REF:0000024, PMID 16491385]
   occurs in: mitochondrial matrix [GO_REF:0000111]
   part of: L-lysine biosynthetic process [PMID 3142867]

6. homoisocitrate dehydrogenase activity, enabled by lys12 [GO_REF:0000033]
   (-)-homoisocitrate(3-) (located in mitochondrial matrix) => 2-oxoadipate(2-) (located in mitochondrial matrix) [GO_REF:0000024, GO_REF:0000033]
   occurs in: mitochondrial matrix [GO_REF:0000051]
   part of: L-lysine biosynthetic process [PMID 17622533]

7. L-2-aminoadipate:2-oxoglutarate transaminase activity, enabled by protein
   2-oxoadipate(2-) (located in mitochondrial matrix) => L-2-aminoadipate(1-) (located in mitochondrial matrix)
   occurs in: mitochondrial matrix
   part of: L-lysine biosynthetic process

8. transmembrane transporter activity, enabled by protein
   L-2-aminoadipate(1-) (located in mitochondrial matrix) => L-2-aminoadipate(1-) (located in cytosol) [GO_REF:0000024]
   occurs in: mitochondrial membrane
   part of: export from the mitochondrion

9. L-aminoadipate-semialdehyde dehydrogenase [NAD(P)+] activity, enabled by lys1 [PMID 15546125, PMID 8350245, PMID 8590464]
   L-2-aminoadipate(1-) (located in cytosol) => L-allysine zwitterion (located in cytosol) [PMID 15546125, PMID 8350245, PMID 8590464]
   occurs in: cytosol [PMID 16823372]
   part of: L-lysine biosynthetic process [PMID 3142867, PMID 8590464]

10. saccharopine dehydrogenase (NADP+, L-glutamate-forming) activity, enabled by lys9 [GO_REF:0000024]
   L-allysine zwitterion (located in cytosol) + L-glutamate(1-) (located in cytosol) => L-saccharopine (located in cytosol) [GO_REF:0000024]
   occurs in: cytosol [PMID 16823372]
   part of: L-lysine biosynthetic process [GO_REF:0000033]

11. saccharopine dehydrogenase (NAD+, L-lysine-forming) activity, enabled by lys3 [GO_REF:0000024]
   L-saccharopine (located in cytosol) => L-lysinium(1+) (located in cytosol) + 2-oxoglutarate(2-) (located in cytosol) [GO_REF:0000024]
   occurs in: cytosol [GO_REF:0000111]
   part of: L-lysine biosynthetic process [GO_REF:0000033, PMID 3142867]

12. lysine-tRNA ligase activity, enabled by msk1 [GO_REF:0000033]
   input: L-lysinium(1+) (located in mitochondrial matrix) [GO_REF:0000033]; SPMITTRNALYS.01 [GO_REF:0000111]
   occurs in: mitochondrial matrix [GO_REF:0000111]
   part of: tRNA aminoacylation for protein translation [GO_REF:0000033]

13. L-lysine transmembrane transporter activity, enabled by protein
   L-lysinium(1+) (located in cytosol) => L-lysinium(1+) (located in mitochondrial matrix)
   occurs in: mitochondrial inner membrane [GO_REF:0000024]
   part of: L-lysine transmembrane import into the mitochondrion

Gene products: SPMITTRNALYS.01, idh1, idh2, lys1, lys12, lys2, lys3, lys4, lys7, lys9, msk1

Model: L-lysine biosynthetic process (GO:0009085)
lysine biosynthesis source pathway https://www.frontiersin.org/journals/plant-science/articles/10.3389/fpls.2020.546213/full